Pathway figure: Development and Study of Some Composite Membranes Based on Polyurethanes and Iron Oxide Nanoparticles
Paper: The Development and Study of Some Composite Membranes Based on Polyurethanes and Iron Oxide Nanoparticles . Luiza Madalina Gradinaru, et al. Membranes (Basel). 2022 Nov;12(11):1127. PMC9695552, S1
Candidate Homo sapiens genes, from OCR of the figure and alias matching: PTPN5, BGLAP, HMGN4, CHN1, NR4A3, MAFD2

Caption: Synthesis pathway of polyester or polyether urethanes.
